Hivep1 (MGI:MGI:96100)
Organism: Mus musculus
Type: Gene Ontology causal activity model

Annotated activities:
- Hivep1 has DNA binding [direct assay: PMID 15778499]
- Hivep1 has RNA polymerase II intronic transcription regulatory region sequence-specific DNA binding; input Col2a1 [direct assay: PMID 10825206]
- Hivep1 acts causally upstream of or within negative regulation of transcription by RNA polymerase II (input Col2a1) [genetic interaction: PMID 10825206]
- Hivep1 acts causally upstream of or within negative regulation of transcription by RNA polymerase II (occurs in chondrocyte; input Col2a1) [direct assay: PMID 10825206]
- Hivep1 acts causally upstream of or within negative regulation of DNA-templated transcription [direct assay: PMID 15778499]
Other statements:
- Hivep1 (located in nucleus) [direct assay: PMID 15778499]